glutathione-mediated detoxification I

Organism: Homo sapiens
Source: HumanCyc 17.1

Steps:
1. RX + glutathione => HX + a glutathione-toxin conjugate (EC 2.5.1.18; GSHTRAN-RXN)
   enzyme: glutathione S-transferase, gene not recorded
   enzyme: Glutathione S-transferase theta-1, encoded by GSTT1
   enzyme: Glutathione S-transferase theta-4, encoded by A8MPT4
   enzyme: Glutathione S-transferase A5, encoded by GSTA5
   enzyme: Microsomal glutathione S-transferase 3, encoded by MGST3; located in membrane
   enzyme: Glutathione S-transferase Mu 1, encoded by GSTM1; located in cytoplasm
   enzyme: Glutathione S-transferase theta-2, encoded by GSTT2
   enzyme: Glutathione S-transferase Mu 3, encoded by GSTM3
   enzyme: glutathione S-transferase theta 2, encoded by GSTT2
   enzyme: Microsomal glutathione S-transferase 2, encoded by MGST2; located in membrane
   enzyme: Glutathione S-transferase A3, encoded by GSTA3; located in cytoplasm
   enzyme: Glutathione S-transferase omega-2, encoded by GSTO2; located in cytoplasm
   enzyme: Glutathione S-transferase A4, encoded by GSTA4
   enzyme: glutathione S-transferase, encoded by GSTA1; evidence: experimental, PMID 8431482. Note: Glutathione S-transferases constitute a large family of enzymes which catalyze the addition of glutathione to endogenous or xenobiotic, often toxic electrophilic chemicals. Eukaryotic glutathione S-transferases usually mediate the inactivation, degradation or excretion of a wide range of compounds by formation of the corresponding glutathione conjugates [PMID 11695986]. Different classes of GSTs have been defined (α, μ, π, θ, σ, ξ and ω in mammals, φ and τ in plants, δ in insects and β in bacteria), based mainly on sequence analysis [PMID 9045797]. In addition to the conjugation reactions, certain GST isozymes can catalyze the reduction of cellular peroxides, mainly fatty acid hydroperoxides [PMID 1027438]. In humans, this anti-peroxide activity is predominantly associated with the cationic GSTs, which belong to the Α class [PMID 11279091]. The bulk of the class Α GST activity is exhibited by cytosolic isoforms, like GSTA1, A2, A3, and A4. These forms exist as homodimers or heterodimers of subunits ranging from 24.5 to 28.5 kDa. G-10221 and G-10222 are found in three different forms - a homodimer of the G-10221 gene product, a homodimer of the G-10222 gene product, and a heterodimer composed of one subunit of each kind [PMID 8431482].
   enzyme: Maleylacetoacetate isomerase, encoded by GSTZ1; located in cytoplasm
   enzyme: Glutathione S-transferase Mu 2, encoded by GSTM2
   enzyme: Glutathione S-transferase kappa 1, encoded by GSTK1; located in outer membrane-bounded periplasmic space
   enzyme: Glutathione S-transferase A2, encoded by GSTA2
   enzyme: glutathione S-transferase, encoded by GSTA2 + GSTA1, GSTA2; evidence: experimental, PMID 8431482. Note: Glutathione S-transferases constitute a large family of enzymes which catalyze the addition of glutathione to endogenous or xenobiotic, often toxic electrophilic chemicals. Eukaryotic glutathione S-transferases usually mediate the inactivation, degradation or excretion of a wide range of compounds by formation of the corresponding glutathione conjugates [PMID 11695986]. Different classes of GSTs have been defined (α, μ, π, θ, σ, ξ and ω in mammals, φ and τ in plants, δ in insects and β in bacteria), based mainly on sequence analysis [PMID 9045797]. In addition to the conjugation reactions, certain GST isozymes can catalyze the reduction of cellular peroxides, mainly fatty acid hydroperoxides [PMID 1027438]. In humans, this anti-peroxide activity is predominantly associated with the cationic GSTs, which belong to the Α class [PMID 11279091]. The bulk of the class Α GST activity is exhibited by cytosolic isoforms, like GSTA1, A2, A3, and A4. These forms exist as homodimers or heterodimers of subunits ranging from 24.5 to 28.5 kDa. GSTA1 and GSTA2 are found in three different forms - a homodimer of the G-10221 gene product, and homodimer of the G-10222 gene product, and a heterodimer composed of one subunit of each kind [PMID 8431482].
   enzyme: Glutathione S-transferase Mu 4, encoded by GSTM4
   enzyme: Glutathione S-transferase P, encoded by GSTP1
   enzyme: Microsomal glutathione S-transferase 1, encoded by MGST1; located in membrane
   enzyme: glutathione S-transferase A3-3, encoded by GSTA3
   enzyme: Glutathione S-transferase Mu 5, encoded by GSTM5
2. H2O + a glutathione-toxin conjugate => L-glutamate + a [Cys-Gly]-S-conjugate (EC 3.4.19.9; RXN-6641)
   enzyme: Gamma-glutamyltransferase 7 light chain, encoded by GGT7
   enzyme: glutathione-toxin conjugate γ-glutamyl hydrolase, encoded by GGH; located in lysosome; evidence: experimental, PMID 8816764. Note: The human gene encoding γ-glutamyl hydrolase was discovered based on its sequence similarity to the rat gene [PMID 8816764], with which it shares 67% identity. Like the rat gene it has a leader sequence of 24 amino acids, and is heavily glycosylated, with 4 potential Asn-containing glycosylation sites (the rat enzyme contains 7 such sites). However, unlike the rat enzyme it is an endopeptidase. Acting in vitro on methotrexate pentaglutamate it cleaved the furthermost γ-glutamyl linkage, forming methotrexate tetraglutamate initially, followed by the triglutamte, diglutamate, and finally methotrexate (monoglutamate) [PMID 8621474]. In addition, while the rat enzyme had no substrate preference between a diglutamate and pentaglutamate derivatives, the human enzyme clearly prefers the pentaglutamate form. It should be mentioned that other researchers have purified another form of this enzyme from Jejunal brush borders [PMID 2867095]. That enzyme had a molecular weight of about 700 kDa, and upon denaturation, two polypeptides were observed, with molecular weights of 145 and 115 kDa. The relationship of these two proteins is not clear [PMID 8816764].
   enzyme: γ-glutamyltranspeptidase 1, encoded by GGT1; located in membrane
   enzyme: gamma glutamyltranspeptidase, gene not recorded
   enzyme: Gamma-glutamyltransferase 6 light chain, encoded by GGT6
3. H2O + a [Cys-Gly]-S-conjugate => an L-cysteine-S-conjugate + glycine (EC 3.4.11.2; RXN-6642)
   enzyme: Aminopeptidase N, encoded by ANPEP; located in plasma membrane
4. an L-cysteine-S-conjugate + H2O => ammonia + H+ + pyruvate + a thiol (EC 4.4.1.6; RXN-6763)
   enzyme: cystein-S-conjugate β-lyase, encoded by CCBL2; cofactors: pyridoxal 5'-phosphate
   enzyme: cysteine conjugate β-lyase, encoded by CCBL1; cofactors: pyridoxal 5'-phosphate
5. an L-cysteine-S-conjugate + acetyl-CoA => H+ + a mercapturate + coenzyme A (EC 2.3.1.80; 2.3.1.80-RXN)
   enzyme: cysteine-S-conjugate N-acetyltransferase, encoded by NAT8; located in extracellular space, cytoplasm, endoplasmic reticulum membrane, endoplasmic reticulum
   follows step 3

Genes (32): GSTT1, A8MPT4, GSTA5, MGST3, GSTM1, GSTT2, GSTM3, MGST2, GSTA3, GSTO2, GSTA4, GSTA1, GSTZ1, GSTM2, GSTK1, GSTA2, GSTM4, GSTP1, MGST1, GSTM5, GGT7, GGH, GGT1, GGT6, ANPEP, KYAT3, KYAT1, NAT8, ABCC1, GGT5, GSTT4, RIDA

Identifier: PWY-4061
Pathway class: Detoxification; Degradation/Utilization/Assimilation - Other
Evidence: computational, experimental
References: PMID 8145281

Summary:
Please note: This is a general detoxification pathway, where the first step can be catalyzed by many different enzymes, collectively known as glutathione transferases, or GSTs. In the first reaction, R may be an aliphatic, aromatic or heterocyclic group, and X may be a sulfate, nitrile or halide group. General Background Thiols play several major roles in the cell; they help maintain the redox balance, keeping a reduced environment (see the pathway glutathione-glutaredoxin redox reactions), they fight reactive oxygen and nitrogen species (ROS and NOS, respectively), and they are involved in the detoxification of many other toxins and stress-inducing factors. In most organisms the major thiol is the tripeptide glutathione (γ-Glu-Cys-Gly, known as GSH). GSH is active against toxins by a process that involves multiple enzymes, and in the case of eukaryotes, occurs across multiple organs. About This Pathway In this important detoxification mechanism GSH binds to electrophilic chemicals, forming conjugates which are exported from the cell. These conjugation reactions have been demonstrated for a multitude of foreign chemicals, as well as endogenous reactive intermediates. GSH has been shown to form thioether conjugates with leukotrienes, a prostaglandin, hepoxilin, nitric oxide, hydroxyalkenals, L-ascorbate, L-dopa, dopamine, and maleate, and it forms thioesters with L-cysteine, coenzyme A, proteins, and other cellular thiols [PMID 9755286]. In addition, GSH also binds endogenous metals, such as copper, selenium, chromium, and zinc, via nonenzymatic reactions. The first step is catalyzed by glutathione S-transferase, a family of enzymes found mainly in the cytosol. Once formed, the GSH-toxin conjugates are metabolized by the same degradative enzymes that metabolize GSH (see γ-glutamyl cycle). The GSH-toxin conjugate is transported out of the cell, where it is subsequently degraded by γ-glutamyl hydrolase or γ-glutamyl transpeptidase, and dipeptidases. The breakdown products of the GSH-toxin conjugates (glutamate and glycine) are reabsorbed and can be used for GSH synthesis. The an L-cysteine-S-conjugate that is left is also transported back into the cell, where it can be metabolized in different ways. One route is the acetylation of the amino group of the cysteinyl residue by intracellular N-acetyltransferases to form the corresponding mercapturic acids (N-acetylcysteine S-conjugates). The addition of the N-acetylcysteine moiety generally increases the compound's polarity and water solubility, and converts neutral compounds to anions, facilitating their transport across cell membranes and their excretion from the organism [PMID 4892500]. Mercapturic acids are released into the circulation or bile [PMID 1939239]; some are eventually excreted in urine, and some may undergo further metabolism. A second route for an L-cysteine-S-conjugate is the breakage of the carbon-sulfur bond, catalyzed by S-alkylcysteine lyase resulting in the formation of thiols, pyruvate and ammonia [PMID 4024656, 9045797, 15627473]. This enzymatic activity has been shown in both eukaryotes [PMID 5627473] and prokaryotes [PMID 12480900]. The thiols which are produced in this reaction are most likely oxidized to sulfonates, or methylated to methylsulfinyl or methylsulfonyl derivatives. Yet additional fates for an L-cysteine-S-conjugate are possible. It has been shown that these compounds can be substrates for other enzymes, including aminotransferase and L-amino acid oxidase [PMID 15627473]. While this pathway has been studied in detail in eukaryotes, considerably less in known about bacteria. Recent sequencing projects of bacterial genomes have revealed the presence of numerous glutathione S-transferase genes in many microbes [PMID 9045797, 11876405]. Biochemical evidence for the activity of such enzymes is also abundant. It seems that bacteria are more likely to continue by the cysteine conjugate lyase route, as there are several reports for this activity in bacteria [PMID 4024656, 12480900].
